A biosynthetic gene cluster
Organism: Streptomyces cattleya (NCBI taxon 29303)
Biosynthetic class: other
Locus: AM055586.1
Annotation: completeness unknown, quality questionable.

Genes, in cluster order
flE (CAJ20002.1; 222 aa, - strand): putative DNA binding regulatory protein
flD (CAJ20003.1; 216 aa, - strand): putative dehalogenase/phosphatase. predicted role: biosynthetic, additional
flC (CAJ20004.1; 397 aa, + strand): putative MFS permease
flB (CAJ20005.1; 299 aa, - strand): 5'-fluoro-5'-deoxy-adenosine phosphorylase
flA (CAJ20006.1; 299 aa, + strand): 5'-fluoro-5'-deoxy-adenosine synthase
flF (CAJ20007.1; 185 aa, + strand): putative DNA binding regulatory protein. predicted role: other
flG (CAJ20008.1; 234 aa, - strand): putative DNA binding regulatory protein. predicted role: regulatory
flH (CAJ20009.1; 467 aa, - strand): putative Na+/H+ antiporter. predicted role: transport
flI (CAJ20010.1; 489 aa, + strand): adenosyl-homocysteine hydrolase. predicted role: biosynthetic, additional; domains 2-Hacid_dh_C
flJ (CAJ20011.1; 131 aa, + strand): putative regulatory protein
flK (CAJ20012.1; 139 aa, - strand): fluoroacetyl coenzyme A thioesterase
flL (CAJ20013.1; 225 aa, - strand): putative DNA binding regulatory protein. predicted role: regulatory

References: PMID 16720268

This cluster makes fluorometabolite (MIBiG BGC0000903).

Compounds
fluorometabolite